Pathway figure: TOR signaling and rapamycin influence longevity by regulating SKN-1/Nrf and DAF-16/FoxO
Paper: TOR signaling and rapamycin influence longevity by regulating SKN-1/Nrf and DAF-16/FoxO. Stacey Robida-Stubbs, et al. Cell Metab. ;15(5):713-724. PMC3348514, F7

Caption: The IIS, TORC1, and TORC2 pathways are involved in growth (see text). IIS inhibits SKN-1 and DAF-16 directly, through phosphorylation. TORC1 inhibits SKN-1 and DAF-16 expression and activity, at least in part by increasing mRNA translation. TORC2 regulates SKN-1 nuclear occupancy in a nutrient-dependent manner. DAF-16 is required for longevity that derives from inhibiting IIS or TORC1, but not TORC2. SKN-1 plays a contributory role in the effects of IIS on longevity, but is essential for TORC1 or TORC2 inhibition to extend lifespan. When TORC1 is inhibited, SKN-1 increases transcription of TORC1 pathway genes in a feedback loop.
